SynGO synapse annotation of Nsg1
GO-CAM causal activity model. Organism: Mus musculus.
Rationale: the effects of the NEEP21 and GRIP1 interaction are tested via the ND overexpression of the interaction domains of the respective proteins (NEEP21 aa129164, GRIP1 aa8101112). NEEP21 aa129164 overexpression causes a reduction of Glur2 (but not Glur1) surface delivery after NDMA-induced AMPAR internalization (Fig.4). A similar observation was made with OE of ND GRIP1 aa8101112. OE of NEEP21 aa129164 does not lead to a general perturbatio of the endoctic pathways as assesed by recycling of transferrin (Fig.4G). The infusion of NEEP21 aa129164 is shown to change EPSC properties (changed current/voltage relationships) under basal conditions. The OE of NEEP21 aa129164 results in endosomal accumulation of AMPARs (Fig.7). note; referenced PMID:16037816 shows the M&M for (confocal) microscopy. Experimental description: Supplementary materials cite Steiner et al 2002 as the source for the cDNA construct, and Steiner et al. 2002 (PMID:12070131) clone MOUSE Neep21/Nsg1
Gene products: Nsg1

Annotated activities:
1. activity of Nsg1 [cell-based assay, confocal microscopy, immunodetection assay, over expression analysis: PMID 16037816]
   part of: neurotransmitter receptor transport, endosome to postsynaptic membrane (occurs in glutamatergic synapse (part of hippocampal formation)) [PMID 16037816]